Organism: Xenopus laevis
Source: iPTMnet
Note: the organism is that of the substrates

Substrates (phosphorylation sites) (2):
- cdk1.L (cyclin-dependent kinase 1 L homeolog): Y15 (UniProt); PMID 7749193
- cdk1.S (cyclin-dependent kinase 1 S homeolog): Y15 (UniProt); PMID 7749193

Enzyme: wee1
